Organism: Acinetobacter baylyi (strain ATCC 33305 / BD413 / ADP1)

Sub-pathway: oxaloacetate from (S)-malate (quinone route)
Step 1 of 1: Probable malate:quinone oxidoreductase, gene mqo (ACIAD1007), UniProt Q6FDG0, EC 1.1.5.4
  (S)-malate + a quinone = a quinol + oxaloacetate [RHEA:46012]
  Cofactors: FAD
  Evidence for the pathway: by sequence model

Sub-pathway: succinate from succinyl-CoA (ligase route)
Step 1 of 1: Succinate--CoA ligase [ADP-forming] subunit beta, gene sucC (ACIAD2873), UniProt Q6F8L4, EC 6.2.1.5
  succinyl-CoA + ADP + phosphate => succinate + ATP + CoA [RHEA:17661]
  succinyl-CoA + GDP + phosphate => GTP + succinate + CoA [RHEA:22120]
  Cofactors: Mg(2+)
  Evidence for the pathway: by sequence model

Pathway: tricarboxylic acid cycle (carbohydrate metabolism) in Acinetobacter baylyi (strain ATCC 33305 / BD413 / ADP1).
